Pathway: terpenoid biosynthesis
Organism: Aspergillus novofumigatus (strain IBT 16806)

Class: Secondary metabolite biosynthesis

Member: Acetyltransferase nsrL, gene nsrL, UniProt A0A2I1C3W6, EC 2.3.1.-
  Function: Acetyltransferase; part of the gene cluster that mediates the biosynthesis of the tetrahydroxanthone dimer neosartorin, which exhibits antibacterial activity (PubMed:30394754, PubMed:32105084, PubMed:33891392). The two different monomeric units appear to be synthesized by the same set of enzymes, among which the Baeyer-Villiger monooxygenase nsrF is the key enzyme for the divergence of the biosynthetic routes (PubMed:32105084). The pathway begins with the synthesis of atrochrysone thioester by the polyketide synthase nsrB (PubMed:32105084). The atrochrysone carboxyl ACP thioesterase nsrC then breaks the thioester bond and releases the atrochrysone carboxylic acid from AacuL (PubMed:32105084). Atrochrysone carboxylic acid is decarboxylated by the decarboxylase nsrE, and oxidized by the anthrone oxygenase nsrD to yield emodin (PubMed:32105084). Emodin is then reduced to emodin hydroquinone by the oxidoreductase nsrR (PubMed:32105084). A-ring reduction by the short chain dehydrogenase nsrJ, dehydration by the scytalone dehydratase-like protein nsrI and probable spontaneous re-oxidation, results in overall deoxygenation to chrysophanol (PubMed:32105084). The Baeyer-Villiger monooxygenase nsrF accepts chrysophanol as a substrate to insert one oxygen atom at two different positions to yield the precursors of both monomric units (PubMed:30394754, PubMed:32105084, PubMed:33891392). NsrF is promiscuous/flexible in interacting with the 2 (non methylated and methylated) aromatic rings of chrysophanol, thus diverging the biosynthetic pathway at this point (PubMed:30394754, PubMed:32105084, PubMed:33891392). After the hydrolysis of the lactones, methylesterification by the methyltransferase nsrG yields respectively moniliphenone and 2,2',6'-trihydroxy-4-methyl-6-methoxya-cyldiphenylmethanone (PubMed:30394754, PubMed:32105084). The next steps are the hydroxylation by the FAD-dependent monooxygenase nsrK, followed by isomerization by the monooxygenase nsrQ (PubMed:32105084). The short chain dehydrogenase/reductase nsrO then catalyzes the C-5 ketoreduction to give the xanthone skeleton of blennolide C and 5-acetylblennolide A (PubMed:32105084). The acetyltransferase nsrL has a strict substrate specificity and uses only blennolide A but not blennolide C to yield 5-acetylblennolide A as the single-acetylated product (PubMed:30394754). In the final step of the biosynthesis, the heterodimerization of the 2 xanthones, blennolide C and 5-acetylblennolide A, is catalyzed by the cytochrome P450 monooxygenase nsrP (PubMed:30394754). NsrP can utilize at least three different xanthones as its substrates to perform the dimerization reaction (PubMed:30394754).
  Evidence for the pathway: experimental (PMID:30394754)
Member: Non-reducing polyketide synthase nvfA, gene nvfA, UniProt A0A2I1BSV9, EC 2.3.1.-
  3 malonyl-CoA + acetyl-CoA + 2 S-adenosyl-L-methionine => 3,5-dimethylorsellinate + 2 S-adenosyl-L-homocysteine + 3 CO2 + 4 CoA [RHEA:49628] PMID:29968715
  Evidence for the pathway: experimental (PMID:29968715)
Member: DMOA farnesyltransferase nvfB, gene nvfB, UniProt A0A2I1BT09, EC 2.5.1.-
  3,5-dimethylorsellinate + (2E,6E)-farnesyl diphosphate => (3R)-3-farnesyl-6-hydroxy-2,3,5-trimethyl-4-oxocyclohexa-1,5-diene-1-carboxylate + diphosphate + H(+) [RHEA:49632] PMID:29968715
  Location: Membrane; Multi-pass membrane protein
  Evidence for the pathway: experimental (PMID:29968715)
Member: Asnovolin H dehydrogenase nvfC, gene nvfC, UniProt A0A2I1BSW8, EC 1.1.99.-
  asnovolin H + A => chermesin D + AH2 [RHEA:67044] PMID:29968715
  Location: Membrane; Single-pass membrane protein
  Function: Short chain dehydrogenase; part of the gene cluster that mediates the biosynthesis of novofumigatonin, a heavily oxygenated meroterpenoid containing a unique orthoester moiety (PubMed:29968715). The first step of the pathway is the synthesis of 3,5-dimethylorsellinic acid (DMOA) by the polyketide synthase nvfA via condensation of one acetyl-CoA starter unit with 3 malonyl-CoA units and 2 methylations (PubMed:29968715). DMOA is then converted to farnesyl-DMOA by the farnesyltransferase nvfB (PubMed:29968715). Epoxydation by FAD-dependent monooxygenase nvfK, followed by a protonation-initiated cyclization catalyzed by the terpene cyclase nvfL leads to the production of asnavolin H (PubMed:29968715). The short chain dehydrogenase nvfC then as a 3-OH dehydrogenase of asnovolin H to yield chemesin D (PubMed:29968715). There are two branches to synthesize asnovolin A from chemesin D (PubMed:29968715). In one branch, chemesin D undergoes Baeyer-Villiger oxidation by nvfH, methylation by nvfJ, and enoyl reduction by the nvfM D enoylreductase that reduces the double bond between C-5'and C-6', to form respectively asnovolin I, asnovolin K, and asnovolin A (PubMed:29968715). In the other branch, the methylation precedes the Baeyer-Villiger oxidation and the enoyl reduction to yield asnovolin A via the asnovolin J intermediate (PubMed:29968715). Asnovolin A is further converted to fumigatonoid A by the Fe(II)/2-oxoglutarate-dependent dioxygenase nvfI that catalyzes an endoperoxidation reaction (PubMed:29968715). The alpha/beta hydrolase nvfD then acts as an epimerase that converts fumigatonoid A to its C-5' epimer, which then undergoes spontaneous or nvfD-catalyzed lactonization (PubMed:29968715). The following step utilizes the ketoreductase nvfG to produce fumigatonoid B (PubMed:29968715). The dioxygenase nvfE further converts fumigatonoid B into fumigatonoid C (PubMed:29968715). Finally the Fe(II)/2-oxoglutarate-dependent dioxygenase nvfF catalyzes two rounds of oxidation to transform fumigatonoid C into the end product, novofumigatonin A (PubMed:29968715).
  Evidence for the pathway: experimental (PMID:29968715)
Member: Alpha/beta hydrolase nvfD, gene nvfD, UniProt A0A2I1BT15, EC 3.1.1.-
  Function: Alpha/beta hydrolase; part of the gene cluster that mediates the biosynthesis of novofumigatonin, a heavily oxygenated meroterpenoid containing a unique orthoester moiety (PubMed:29968715). The first step of the pathway is the synthesis of 3,5-dimethylorsellinic acid (DMOA) by the polyketide synthase nvfA via condensation of one acetyl-CoA starter unit with 3 malonyl-CoA units and 2 methylations (PubMed:29968715). DMOA is then converted to farnesyl-DMOA by the farnesyltransferase nvfB (PubMed:29968715). Epoxydation by FAD-dependent monooxygenase nvfK, followed by a protonation-initiated cyclization catalyzed by the terpene cyclase nvfL leads to the production of asnavolin H (PubMed:29968715). The short chain dehydrogenase nvfC then as a 3-OH dehydrogenase of asnovolin H to yield chemesin D (PubMed:29968715). There are two branches to synthesize asnovolin A from chemesin D (PubMed:29968715). In one branch, chemesin D undergoes Baeyer-Villiger oxidation by nvfH, methylation by nvfJ, and enoyl reduction by the nvfM D enoylreductase that reduces the double bond between C-5'and C-6', to form respectively asnovolin I, asnovolin K, and asnovolin A (PubMed:29968715). In the other branch, the methylation precedes the Baeyer-Villiger oxidation and the enoyl reduction to yield asnovolin A via the asnovolin J intermediate (PubMed:29968715). Asnovolin A is further converted to fumigatonoid A by the Fe(II)/2-oxoglutarate-dependent dioxygenase nvfI that catalyzes an endoperoxidation reaction (PubMed:29968715). The alpha/beta hydrolase nvfD then acts as an epimerase that converts fumigatonoid A to its C-5' epimer, which then undergoes spontaneous or nvfD-catalyzed lactonization (PubMed:29968715). The following step utilizes the ketoreductase nvfG to produce fumigatonoid B (PubMed:29968715). The dioxygenase nvfE further converts fumigatonoid B into fumigatonoid C (PubMed:29968715). Finally the Fe(II)/2-oxoglutarate-dependent dioxygenase nvfF catalyzes two rounds of oxidation to transform fumigatonoid C into the end product, novofumigatonin A (PubMed:29968715).
  Evidence for the pathway: experimental (PMID:29968715)
Member: Fumigatonoid B endoperoxide isomerase nvfE, gene nvfE, UniProt A0A2I1BSW6, EC 5.4.99.-
  fumigatonoid B => fumigatonoid C [RHEA:67100] PMID:29968715
  Cofactors: Fe cation
  Evidence for the pathway: experimental (PMID:29968715)
Member: Fe(II)/2-oxoglutarate-dependent dioxygenase nvfF, gene nvfF, UniProt A0A2I1BSZ6, EC 1.14.11.-
  fumigatonoid C + 2-oxoglutarate + O2 => novofumigatonin + succinate + CO2 + H2O [RHEA:67104] PMID:29968715
  Cofactors: Fe cation
  Function: Fe(II)/2-oxoglutarate-dependent dioxygenase; part of the gene cluster that mediates the biosynthesis of novofumigatonin, a heavily oxygenated meroterpenoid containing a unique orthoester moiety (PubMed:29968715). The first step of the pathway is the synthesis of 3,5-dimethylorsellinic acid (DMOA) by the polyketide synthase nvfA via condensation of one acetyl-CoA starter unit with 3 malonyl-CoA units and 2 methylations (PubMed:29968715). DMOA is then converted to farnesyl-DMOA by the farnesyltransferase nvfB (PubMed:29968715). Epoxydation by FAD-dependent monooxygenase nvfK, followed by a protonation-initiated cyclization catalyzed by the terpene cyclase nvfL leads to the production of asnavolin H (PubMed:29968715). The short chain dehydrogenase nvfC then as a 3-OH dehydrogenase of asnovolin H to yield chemesin D (PubMed:29968715). There are two branches to synthesize asnovolin A from chemesin D (PubMed:29968715). In one branch, chemesin D undergoes Baeyer-Villiger oxidation by nvfH, methylation by nvfJ, and enoyl reduction by the nvfM D enoylreductase that reduces the double bond between C-5'and C-6', to form respectively asnovolin I, asnovolin K, and asnovolin A (PubMed:29968715). In the other branch, the methylation precedes the Baeyer-Villiger oxidation and the enoyl reduction to yield asnovolin A via the asnovolin J intermediate (PubMed:29968715). Asnovolin A is further converted to fumigatonoid A by the Fe(II)/2-oxoglutarate-dependent dioxygenase nvfI that catalyzes an endoperoxidation reaction (PubMed:29968715). The alpha/beta hydrolase nvfD then acts as an epimerase that converts fumigatonoid A to its C-5' epimer, which then undergoes spontaneous or nvfD-catalyzed lactonization (PubMed:29968715). The following step utilizes the ketoreductase nvfG to produce fumigatonoid B (PubMed:29968715). The dioxygenase nvfE further converts fumigatonoid B into fumigatonoid C (PubMed:29968715). Finally the Fe(II)/2-oxoglutarate-dependent dioxygenase nvfF catalyzes two rounds of oxidation to transform fumigatonoid C into the end product, novofumigatonin A (PubMed:29968715).
  Evidence for the pathway: experimental (PMID:29968715)
Member: Ketoreductase nvfG, gene nvfG, UniProt A0A2I1BT56, EC 1.-.-.-
  Function: Ketoreductase; part of the gene cluster that mediates the biosynthesis of novofumigatonin, a heavily oxygenated meroterpenoid containing a unique orthoester moiety (PubMed:29968715). The first step of the pathway is the synthesis of 3,5-dimethylorsellinic acid (DMOA) by the polyketide synthase nvfA via condensation of one acetyl-CoA starter unit with 3 malonyl-CoA units and 2 methylations (PubMed:29968715). DMOA is then converted to farnesyl-DMOA by the farnesyltransferase nvfB (PubMed:29968715). Epoxydation by FAD-dependent monooxygenase nvfK, followed by a protonation-initiated cyclization catalyzed by the terpene cyclase nvfL leads to the production of asnavolin H (PubMed:29968715). The short chain dehydrogenase nvfC then as a 3-OH dehydrogenase of asnovolin H to yield chemesin D (PubMed:29968715). There are two branches to synthesize asnovolin A from chemesin D (PubMed:29968715). In one branch, chemesin D undergoes Baeyer-Villiger oxidation by nvfH, methylation by nvfJ, and enoyl reduction by the nvfM D enoylreductase that reduces the double bond between C-5'and C-6', to form respectively asnovolin I, asnovolin K, and asnovolin A (PubMed:29968715). In the other branch, the methylation precedes the Baeyer-Villiger oxidation and the enoyl reduction to yield asnovolin A via the asnovolin J intermediate (PubMed:29968715). Asnovolin A is further converted to fumigatonoid A by the Fe(II)/2-oxoglutarate-dependent dioxygenase nvfI that catalyzes an endoperoxidation reaction (PubMed:29968715). The alpha/beta hydrolase nvfD then acts as an epimerase that converts fumigatonoid A to its C-5' epimer, which then undergoes spontaneous or nvfD-catalyzed lactonization (PubMed:29968715). The following step utilizes the ketoreductase nvfG to produce fumigatonoid B (PubMed:29968715). The dioxygenase nvfE further converts fumigatonoid B into fumigatonoid C (PubMed:29968715). Finally the Fe(II)/2-oxoglutarate-dependent dioxygenase nvfF catalyzes two rounds of oxidation to transform fumigatonoid C into the end product, novofumigatonin A (PubMed:29968715).
  Evidence for the pathway: experimental (PMID:29968715)
Member: Chermesin D/asnovolin J monooxidase nvfH, gene nvfH, UniProt A0A2I1BSU0, EC 1.14.-.-
  chermesin D + AH2 + O2 => asnovolin I + A + H2O [RHEA:67048] PMID:29968715
  asnovolin J + AH2 + O2 => asnovolin A + A + H2O [RHEA:67052] PMID:29968715
  Cofactors: FAD
  Location: Membrane; Single-pass membrane protein
  Evidence for the pathway: experimental (PMID:29968715)
Member: Fe(II)/2-oxoglutarate-dependent dioxygenase nvfI, gene nvfI, UniProt A0A2I1BSX0, EC 1.14.11.-
  asnovolin A + 2-oxoglutarate + 2 O2 => fumigatonoid A + succinate + CO2 [RHEA:67096] PMID:29968715
  Evidence for the pathway: experimental (PMID:29968715)
Member: Asnovolin E/Chermesin D methyltransferase nvfJ, gene nvfJ, UniProt A0A2I1BSV7, EC 2.1.1.-
  chermesin D + S-adenosyl-L-methionine => chermesin D methyl ester + S-adenosyl-L-homocysteine [RHEA:67056] PMID:29968715
  asnovolin I + S-adenosyl-L-methionine => asnovolin K + S-adenosyl-L-homocysteine [RHEA:67060] PMID:29968715
  Evidence for the pathway: experimental (PMID:29968715)
Member: FAD-dependent monooxygenase nvfK, gene nvfK, UniProt A0A2I1BSV1, EC 1.14.-.-
  (3R)-3-farnesyl-6-hydroxy-2,3,5-trimethyl-4-oxocyclohexa-1,5-diene-1-carboxylate + 2-oxoglutarate + O2 => (3R)-[(10S)-11-epoxyfarnesyl]-2,3,5-trimethyl-6-oxido-4-oxocyclohexa-1,5-diene-1-carboxylate + succinate + CO2 [RHEA:67036] PMID:29968715
  Cofactors: FAD
  Location: Membrane; Single-pass membrane protein
  Evidence for the pathway: experimental (PMID:29968715)
Member: Asnovolin H synthase nvfL, gene nvfL, UniProt A0A2I1BT01, EC 5.4.99.-
  (3R)-[(10S)-11-epoxyfarnesyl]-2,3,5-trimethyl-6-oxido-4-oxocyclohexa-1,5-diene-1-carboxylate + H(+) => asnovolin H [RHEA:67040] PMID:29968715
  Location: Membrane; Multi-pass membrane protein
  Function: Terpene cyclase; part of the gene cluster that mediates the biosynthesis of novofumigatonin, a heavily oxygenated meroterpenoid containing a unique orthoester moiety (PubMed:29968715). The first step of the pathway is the synthesis of 3,5-dimethylorsellinic acid (DMOA) by the polyketide synthase nvfA via condensation of one acetyl-CoA starter unit with 3 malonyl-CoA units and 2 methylations (PubMed:29968715). DMOA is then converted to farnesyl-DMOA by the farnesyltransferase nvfB (PubMed:29968715). Epoxydation by FAD-dependent monooxygenase nvfK, followed by a protonation-initiated cyclization catalyzed by the terpene cyclase nvfL leads to the production of asnavolin H (PubMed:29968715). The short chain dehydrogenase nvfC then as a 3-OH dehydrogenase of asnovolin H to yield chemesin D (PubMed:29968715). There are two branches to synthesize asnovolin A from chemesin D (PubMed:29968715). In one branch, chemesin D undergoes Baeyer-Villiger oxidation by nvfH, methylation by nvfJ, and enoyl reduction by the nvfM D enoylreductase that reduces the double bond between C-5'and C-6', to form respectively asnovolin I, asnovolin K, and asnovolin A (PubMed:29968715). In the other branch, the methylation precedes the Baeyer-Villiger oxidation and the enoyl reduction to yield asnovolin A via the asnovolin J intermediate (PubMed:29968715). Asnovolin A is further converted to fumigatonoid A by the Fe(II)/2-oxoglutarate-dependent dioxygenase nvfI that catalyzes an endoperoxidation reaction (PubMed:29968715). The alpha/beta hydrolase nvfD then acts as an epimerase that converts fumigatonoid A to its C-5' epimer, which then undergoes spontaneous or nvfD-catalyzed lactonization (PubMed:29968715). The following step utilizes the ketoreductase nvfG to produce fumigatonoid B (PubMed:29968715). The dioxygenase nvfE further converts fumigatonoid B into fumigatonoid C (PubMed:29968715). Finally the Fe(II)/2-oxoglutarate-dependent dioxygenase nvfF catalyzes two rounds of oxidation to transform fumigatonoid C into the end product, novofumigatonin A (PubMed:29968715).
  Evidence for the pathway: experimental (PMID:29968715)
Member: Asnovolin J 5',6'-dehydrogenase nvfM, gene nvfM, UniProt A0A2I1BSW0, EC 1.3.99.-
  asnovolin K + AH2 => asnovolin A + A [RHEA:67064] PMID:29968715
  chermesin D methyl ester + AH2 => asnovolin J + A [RHEA:67068] PMID:29968715
  Location: Membrane; Single-pass membrane protein
  Function: Asnovolin J 5',6'-dehydrogenase; part of the gene cluster that mediates the biosynthesis of novofumigatonin, a heavily oxygenated meroterpenoid containing a unique orthoester moiety (PubMed:29968715). The first step of the pathway is the synthesis of 3,5-dimethylorsellinic acid (DMOA) by the polyketide synthase nvfA via condensation of one acetyl-CoA starter unit with 3 malonyl-CoA units and 2 methylations (PubMed:29968715). DMOA is then converted to farnesyl-DMOA by the farnesyltransferase nvfB (PubMed:29968715). Epoxydation by FAD-dependent monooxygenase nvfK, followed by a protonation-initiated cyclization catalyzed by the terpene cyclase nvfL leads to the production of asnavolin H (PubMed:29968715). The short chain dehydrogenase nvfC then as a 3-OH dehydrogenase of asnovolin H to yield chemesin D (PubMed:29968715). There are two branches to synthesize asnovolin A from chemesin D (PubMed:29968715). In one branch, chemesin D undergoes Baeyer-Villiger oxidation by nvfH, methylation by nvfJ, and enoyl reduction by the nvfM D enoylreductase that reduces the double bond between C-5'and C-6', to form respectively asnovolin I, asnovolin K, and asnovolin A (PubMed:29968715). In the other branch, the methylation precedes the Baeyer-Villiger oxidation and the enoyl reduction to yield asnovolin A via the asnovolin J intermediate (PubMed:29968715). Asnovolin A is further converted to fumigatonoid A by the Fe(II)/2-oxoglutarate-dependent dioxygenase nvfI that catalyzes an endoperoxidation reaction (PubMed:29968715). The alpha/beta hydrolase nvfD then acts as an epimerase that converts fumigatonoid A to its C-5' epimer, which then undergoes spontaneous or nvfD-catalyzed lactonization (PubMed:29968715). The following step utilizes the ketoreductase nvfG to produce fumigatonoid B (PubMed:29968715). The dioxygenase nvfE further converts fumigatonoid B into fumigatonoid C (PubMed:29968715). Finally the Fe(II)/2-oxoglutarate-dependent dioxygenase nvfF catalyzes two rounds of oxidation to transform fumigatonoid C into the end product, novofumigatonin A (PubMed:29968715).
  Evidence for the pathway: experimental (PMID:29968715)
